EC 1.3.3.4: protoporphyrinogen oxidase

Other names: protoporphyrinogenase; protoporphyrinogen IX oxidase
Class: Oxidoreductases (EC 1.-.-.-) > Acting on the CH-CH group of donors (EC 1.3.-.-) > With oxygen as acceptor (EC 1.3.3.-)
Reaction catalysed:
- protoporphyrinogen IX + 3 O2 = protoporphyrin IX + 3 H2O2
Rhea reactions: protoporphyrinogen IX + 3 O2 = protoporphyrin IX + 3 H2O2 (RHEA:25576)
Comments:
- Also slowly oxidizes mesoporphyrinogen IX.
Cofactors recorded on its proteins: FAD (15)
Pathways recorded on its proteins:
- Porphyrin-containing compound metabolism; protoporphyrin-IX biosynthesis; protoporphyrin-IX from protoporphyrinogen-IX (15)
- Porphyrin-containing compound metabolism; chlorophyll biosynthesis (6)

Swiss-Prot proteins (15 in 12 organisms):
- Arabidopsis thaliana (Mouse-ear cress): PPOX2 (Q8S9J1), PPOX1 (P55826)
- Bos taurus (Bovine): PPOX (P56602)
- Dictyostelium discoideum (Social amoeba): ppox (Q54DT8)
- Homo sapiens (Human): PPOX (P50336)
- Macaca fascicularis (Crab-eating macaque) (Cynomolgus monkey): PPOX (Q60HD5)
- Mus musculus (Mouse): Ppox (P51175)
- Myxococcus xanthus: pgoX (P56601)
- Nicotiana tabacum (Common tobacco): PPXI (O24163), PPXII (O24164)
- Oryza sativa subsp. japonica (Rice): PPOX1 (Q9AR38)
- Saccharomyces cerevisiae (strain ATCC 204508 / S288c) (Baker's yeast): HEM14 (P40012)
- Schizosaccharomyces pombe (strain 972 / ATCC 24843) (Fission yeast): hem14 (Q10062)
- Spinacia oleracea (Spinach): POX2 (Q94IG7), POX1 (Q9LRI8)
